Curated chemical-gene interactions, Comparative Toxicogenomics Database
Organism: Homo sapiens

The compound results in increased expression of mRNA:
- ARC, CCL26, CD300LB, CDKN1A, CRYAB, CT45A1, CTNNB1, ESR1, FGF19, FMR1NB, FOS, FOXO1, HSP90AA1, HSPA6, ITK, JUN, KRTAP2-3, LBH, MAPK8, MLC1, MYC, NEFM, PRR9, PRSS55, RAC1, RFPL4A, RFPL4AL1, SERPINA7, TEX19, ZNF556 (PMID 32457348)

The compound results in decreased expression of mRNA:
- AKT1, ALDH3B2, CDK1, CHST4, DEFB131B, E2F1, EDDM13, GASK1B, FGD3, GBP4, GOLGA8O, JMJD7, KCNIP2, LCN12, MXRA5, NFKB1, PCSK9, PLEKHS1, PLK1, PRR15L, SLC16A7, SMAD3, TMX2-CTNND1, TNFSF10, TP53, UGT1A6, VASH1 (PMID 32457348)

Effects on cell and tissue processes:
- the compound results in decreased cellular metabolic process, in Bronchi, Epithelial Cells, Cell Line (PMID 32457348)

Compound: gallium arsenide (MeSH C043055)
